Kinetic measurements of one enzymatic reaction
Homo sapiens: protein-disulfide reductase (glutathione) (EC 1.8.4.2), GLRX (P35754). Source: Human mitochondrial glutaredoxin reduces S-glutathionylated proteins with high affinity accepting electrons from either glutathione or thioredoxin reductase (PMID 14676218).
  forward direction; recombinant; pH 7; kcat/Km(Glutathionylated 2-mercaptoethanol) 7.63e+09 M^-1 s^-1, Km(Glutathionylated 2-mercaptoethanol) 0.00107 M, kcat 8.16 s^-1, concentration(unknown compound) 2e-08 to 4e-08 M, concentration(Reduced glutathione) 0.001 M
  forward direction
Homo sapiens: protein-disulfide reductase (glutathione) (EC 1.8.4.2), GLRX2 (Q9NS18). Source: Human mitochondrial glutaredoxin reduces S-glutathionylated proteins with high affinity accepting electrons from either glutathione or thioredoxin reductase (PMID 14676218).
  forward direction; recombinant; pH 7; concentration(Reduced glutathione) 0.001 M, kcat/Km(Glutathionylated 2-mercaptoethanol) 1.168e+10 M^-1 s^-1, kcat 1.3 s^-1, concentration(unknown compound) 2e-08 to 4e-08 M, Km(Glutathionylated 2-mercaptoethanol) 0.00011 M
  forward direction

Reaction: Reduced glutathione + Glutathionylated 2-mercaptoethanol <-> Oxidized glutathione + 2-Mercaptoethanol (SABIO-RK)